Enzyme: sterol 14alpha-demethylase
EC 1.14.14.154
Class: Oxidoreductases > Acting on paired donors, with incorporation or reduction of molecular oxygen > With reduced flavin or flavoprotein as one donor, and incorporation of one atom of oxygen into the other donor
Systematic name: sterol,[reduced NADPH---hemoprotein reductase]:oxygen oxidoreductase (14-methyl cleaving)
Also called: obtusufoliol 14-demethylase; lanosterol 14-demethylase; lanosterol 14alpha-demethylase; sterol 14-demethylase; CYP51 (gene name); ERG11 (gene name)

Reaction:
  a 14alpha-methylsteroid + 3 [reduced NADPH---hemoprotein reductase] + 3 O2 = a Delta14-steroid + formate + 3 [oxidized NADPH---hemoprotein reductase] + 4 H2O (overall reaction)
  (1a) a 14alpha-methylsteroid + [reduced NADPH---hemoprotein reductase] + O2 = a 14alpha-hydroxymethylsteroid + [oxidized NADPH---hemoprotein reductase] + H2O
  (1b) a 14alpha-hydroxysteroid + [reduced NADPH---hemoprotein reductase] + O2 = a 14alpha-formylsteroid + [oxidized NADPH---hemoprotein reductase] + 2 H2O
  (1c) a 14alpha-formylsteroid + [reduced NADPH---hemoprotein reductase] + O2 = a Delta14-steroid + formate + [oxidized NADPH---hemoprotein reductase] + H2O

Reactions in KEGG:
  Lanosterol + 3 [Reduced NADPH---hemoprotein reductase] + 3 Oxygen <=> 4,4-Dimethyl-5alpha-cholesta-8,14,24-trien-3beta-ol + Formate + 3 [Oxidized NADPH---hemoprotein reductase] + 4 H2O (R05640)
  Obtusifoliol + 3 [Reduced NADPH---hemoprotein reductase] + 3 Oxygen <=> 4alpha-Methyl-5alpha-ergosta-8,14,24(28)-trien-3beta-ol + Formate + 3 [Oxidized NADPH---hemoprotein reductase] + 4 H2O (R05731)
  14alpha-Methylsteroid + 3 [Reduced NADPH---hemoprotein reductase] + 3 Oxygen <=> Delta14-Steroid + Formate + 3 [Oxidized NADPH---hemoprotein reductase] + 4 H2O (R12118)
  14alpha-Methylsteroid + [Reduced NADPH---hemoprotein reductase] + Oxygen <=> 14alpha-Hydroxymethylsteroid + [Oxidized NADPH---hemoprotein reductase] + H2O (R12119)
  14alpha-Hydroxymethylsteroid + [Reduced NADPH---hemoprotein reductase] + Oxygen <=> 14alpha-Formylsteroid + [Oxidized NADPH---hemoprotein reductase] + 2 H2O (R12120)
  14alpha-Formylsteroid + [Reduced NADPH---hemoprotein reductase] + Oxygen <=> Delta14-Steroid + Formate + [Oxidized NADPH---hemoprotein reductase] + H2O (R12121)

Substrates:
  14alpha-methylsteroid; [reduced NADPH---hemoprotein reductase]; O2; 14alpha-hydroxysteroid; 14alpha-formylsteroid

Products:
  Delta14-steroid; formate; [oxidized NADPH---hemoprotein reductase]; H2O; 14alpha-hydroxymethylsteroid; 14alpha-formylsteroid

Pathways:
  Steroid biosynthesis (map00100)
  Metabolic pathways (map01100)
  Biosynthesis of secondary metabolites (map01110)

Comment:
  This cytochrome P-450 (heme-thiolate) enzyme acts on a range of steroids with a 14alpha-methyl group, such as obtusifoliol and lanosterol. The enzyme catalyses a hydroxylation and a reduction of the 14alpha-methyl group, followed by a second hydroxylation, resulting in the elimination of formate and formation of a 14(15) double bond.

Orthologs:
  Mimiviridae probable sterol 14alpha-demethylase (L808, K26422)
  sterol 14alpha-demethylase (CYP51, K05917): human CYP51A1; budding yeast ERG11; Arabidopsis CYP51G1

History:
  EC 1.14.14.154 created 2001 as EC 1.14.13.70, modified 2013, transferred 2018 EC 1.14.14.154

References:
  Alexander K et al. The removal of the 32-carbon atom as formic acid in cholesterol biosynthesis. J Chem Soc Chem Commun 383-385 (1972)
  Yoshida Y and Aoyama Y. Yeast cytochrome P-450 catalyzing lanosterol 14 alpha-demethylation. I. Purification and spectral properties. J Biol Chem 259:1655-60 (1984) PMID:6363414
  Aoyama Y et al. Yeast cytochrome P-450 catalyzing lanosterol 14 alpha-demethylation. II. Lanosterol metabolism by purified P-450(14)DM and by intact microsomes. J Biol Chem 259:1661-6 (1984) PMID:6420412
  Aoyama Y and Yoshida Y. Different substrate specificities of lanosterol 14a-demethylase (P-45014DM) of Saccharomyces cerevisiae and rat liver for 24-methylene-24,25-dihydrolanosterol and 24,25-dihydrolanosterol. Biochem Biophys Res Commun 178:1064-71 (1991) PMID:1872829
  Aoyama Y and Yoshida Y. The 4 beta-methyl group of substrate does not affect the activity of lanosterol 14 alpha-demethylase (P-450(14)DM) of yeast: difference between the substrate recognition by yeast and plant sterol 14 alpha-demethylases. Biochem Biophys Res Commun 183:1266-72 (1992) PMID:1567403
  Bak S et al. Cloning and expression in Escherichia coli of the obtusifoliol 14 alpha-demethylase of Sorghum bicolor (L.) Moench, a cytochrome P450 orthologous to the sterol 14 alpha-demethylases (CYP51) from fungi and mammals. Plant J 11:191-201 (1997) PMID:9076987
